Candidate Drosophila melanogaster genes, from OCR of the figure and alias matching: smo, fu, pic, ptc, hh, disp

Caption: Possible routes of Hh pathway evolution. A model of Hh pathway evolution. (A) Single-celled eukaryotes (for example, the collared flagellate Monosiga brevicollis) have Disp, Ptc, Hh and Fu genes. An ancient export-import system of Hh, Ptc and Disp could have been present in this organism (), and a Fu-kinesin 4 (Kif4) complex might have been required for the assembly of the 9+2 cilium/flagellum. (B,C) Smo is incorporated into a regulatory circuit with Ptc, either prior to the involvement of Smo and Ptc function with the cilium (B) or concomitantly (C). In both scenarios, the Fu-kinesin 4 complex is recruited to function with Smo. (D) In flies, the primary cilium is not utilized for Hh signaling. It is currently unclear whether cilia represent an ancestral state for Hh transduction and flies have `rewired' the pathway, or if cilia were incorporated into the pathway after divergence of arthropod and chordate lineages. (E) Gene duplication of Kif4 (subsequently generating Kif7 and 27) in tetrapod lineages has led to loss of essential Fu function in mammalian Hh signaling but Kif7 is retained. It is not known if an unrelated kinase compensates for the loss of Fu. Cos2, Costal2; Disp, Dispatched; ER, endoplasmic reticulum; Fu, Fused; GSK3, glycogen synthase kinase 3; Hh, Hedgehog; Kif4, kinesin family member 4; Kif7, kinesin family member 7; Kif27, kinesin family member 27; Ptc, Patched; Smo, Smoothened; Su(fu), Suppressor of fused.
Paper: Mechanism and evolution of cytosolic Hedgehog signal transduction. Christopher W. Wilson, et al. Development. 2010 Jul 1;137(13):2079-2094. PMC2882129, F6
Pathway figure: Possible routes of Hh pathway evolution
